# hsa-miR-3188
Organism: Homo sapiens
Identifier: MIMAT0015070

Regulation collected from pathway and interaction resources:
1. JUN (Transcription factor Jun) represses transcription of hsa-miR-3188 [TransmiR; PMID 27095304]